[3-Methyl-2-oxobutanoate dehydrogenase (lipoamide)] (cpd12596) in ModelSEED biochemistry

formula C4H6N2O3R2, charge 0, mass 132.0; SMILES *NC(=O)[C@H](CO)NC(*)=O

Synonyms: [3-Methyl-2-oxobutanoate dehydrogenase (2-methylpropanoyl-transferring)]

KEGG C04726

Formed in:
- H2O + [3-Methyl-2-oxobutanoate dehydrogenase (lipoamide)] phosphate <=> Phosphate + [3-Methyl-2-oxobutanoate dehydrogenase (lipoamide)] (rxn06398, EC 3.1.3.52)
Consumed in:
- ATP + [3-Methyl-2-oxobutanoate dehydrogenase (lipoamide)] <=> ADP + H+ + [3-Methyl-2-oxobutanoate dehydrogenase (lipoamide)] phosphate (rxn06399, EC 2.7.11.4)